Pathway: 1,4-dihydroxy-2-naphthoate biosynthesis
Organism: Escherichia coli (strain UTI89 / UPEC)

Class: Quinol/quinone metabolism

Sub-pathway: 1,4-dihydroxy-2-naphthoate from chorismate
Step 2 of 7: 2-succinyl-5-enolpyruvyl-6-hydroxy-3-cyclohexene-1-carboxylate synthase, gene menD (UTI89_C2548), UniProt Q1R9E9, EC 2.2.1.9
  isochorismate + 2-oxoglutarate + H(+) = 5-enolpyruvoyl-6-hydroxy-2-succinyl-cyclohex-3-ene-1-carboxylate + CO2 [RHEA:25593]
  Cofactors: Mg(2+), Mn(2+), thiamine diphosphate
  Evidence for the pathway: by sequence model
Step 3 of 7: 2-succinyl-6-hydroxy-2,4-cyclohexadiene-1-carboxylate synthase, gene menH (UTI89_C2547), UniProt Q1R9F0, EC 4.2.99.20
  5-enolpyruvoyl-6-hydroxy-2-succinyl-cyclohex-3-ene-1-carboxylate = (1R,6R)-6-hydroxy-2-succinyl-cyclohexa-2,4-diene-1-carboxylate + pyruvate [RHEA:25597]
  Function: Catalyzes a proton abstraction reaction that results in 2,5-elimination of pyruvate from 2-succinyl-5-enolpyruvyl-6-hydroxy-3-cyclohexene-1-carboxylate (SEPHCHC) and the formation of 2-succinyl-6-hydroxy-2,4-cyclohexadiene-1-carboxylate (SHCHC).
  Evidence for the pathway: by sequence model
Step 4 of 7: o-succinylbenzoate synthase, gene menC (UTI89_C2544), UniProt Q1R9F3, EC 4.2.1.113
  (1R,6R)-6-hydroxy-2-succinyl-cyclohexa-2,4-diene-1-carboxylate = 2-succinylbenzoate + H2O [RHEA:10196]
  Cofactors: a divalent metal cation
  Function: Converts 2-succinyl-6-hydroxy-2,4-cyclohexadiene-1-carboxylate (SHCHC) to 2-succinylbenzoate (OSB).
  Evidence for the pathway: by sequence model
